Insights from the worm: The C. elegans model for innate immunity
Insights from the worm: The C. elegans model for innate immunity. Maria A. Ermolaeva, et al. Semin Immunol. ;26(4):303-309. PMC4248339, F1

The antiviral response in the nematode C. elegans is mediated by the RNAi machinery. The double stranded RNA intermediates produced during viral replication are first sequestered and retained by the RDE-1/4 dsRNA binding complex. The DExD box RNA helicase DRH-1later unwinds RNA molecules and facilitates their acquisition by the Dicer complex. Small viral RNAs generated by the Dicer homolog DCR-1 are amplified by RNA-directed RNA polymerases (RdRP) generating large numbers of anti-sense viral siRNAs that in turn trigger degradation of the target mRNA in a manner dependent on Argonaut proteins and the Rnase MUT-7. A similar pathway is used for the transcriptional silencing of transposons and repetitive DNA elements in the germline. In this pathway dsRNA species produced through intramolecular hybridization of repetitive sequence regions are sequestered, unwound, and delivered to DCR-1 by the DExD box RNA helicase MUT-14 which acts in a manner similar to DRH-1. RISC - RNA induced silencing complex.

Text mining of the figure suggests these Caenorhabditis elegans genes: rde-1, rde-4, mut-14, drh-1, dcr-1, mut-7
